A KEGG ortholog group

Functional classification
  KEGG Orthology (KO) > Not Included in Pathway or Brite > Unclassified: signaling and cellular processes > Others

The ortholog described above: nitrous oxidase accessory protein
KEGG ortholog K07218
Symbol: nosD

Genes in model organisms
  Pseudomonas aeruginosa PAO1: nosD

Cross-references
  COG: COG3420
